Pathway figure: Schematic model of the pathway leading to hypercapnia-induced Na,K-ATPase endocytosis in alveolar epithelial cells
Paper: Sensing, physiological effects and molecular response to elevated CO2 levels in eukaryotes. Kfir Sharabi, et al. J Cell Mol Med. 2009 Nov-Dec;13(11-12):4304-4318. PMC4515048, F3
Automatic matches of the figure's words to Homo sapiens gene names (unchecked): PRKAB2, PRKAA2, PRKAB1, CAMKK2, PRKAG3, PRKAA1, PRKAG1, PRKAG2, RPS18

Caption: Schematic model of the pathway leading to hypercapnia-induced Na,K-ATPase endocytosis in alveolar epithelial cells. Elevated CO2 levels initiate an intracellular Ca2+-dependent signalling pathway that involves the activation of CaMKK-β, AMPK and PKC-ζ, which in turns phosphorylates the Na,K-ATPase α1-subunit at Ser18, triggering its endocytosis and thus impairing AFR, an essential function of the alveolar epithelium.
